EC 1.2.4.1: pyruvate dehydrogenase (acetyl-transferring) (BRENDA) (part 1 of 4)
Synonyms: aceE, dehydrogenase, pyruvate, E1 component of pyruvate dehydrogenase, E1 component of pyruvate dehydrogenase complex, E1 component of pyruvate dehydrogenase multienzyme complex, E1 component of the pyruvate dehydrogenase multienzyme complex, E1alpha, E1ec, E1p, MdeB, mitochondrial pyruvate dehydrogenase, More, MtPDC, Pda1p, PDC, PDCp, PDH, PDH complex, PDH E1alpha, PDH subunit E1-beta, PDH-E1 catalytic subunit, PDHa, PDHA1a, PDHalpha, PdhB, PDHC, PDHc E1, PDHc-E1, PDHE1alpha, PDHE1alpha1, plastidial pyruvate dehydrogenase complex, pyruvate decarboxylase, pyruvate dehydrogenase, pyruvate dehydrogenase alpha subunit, pyruvate dehydrogenase complex, pyruvate dehydrogenase complex E1 component, pyruvate dehydrogenase complex,, pyruvate dehydrogenase E1, pyruvate dehydrogenase E1 alpha subunit, pyruvate dehydrogenase E1 component, pyruvate dehydrogenase E1 component subunit beta, pyruvate dehydrogenase multienzyme complex, pyruvate dehydrogenase multienzyme complex E1, pyruvate dehydrogenase, E1, pyruvate:NAD oxidoreductase, pyruvate:[dihydrolipoyllysine-residue acetyltransferase]-lipoyllysine 2-oxidoreductase (decarboxylating, acceptor-acetylating), pyruvic acid dehydrogenase, pyruvic dehydrogenase, thiamin diphosphate-dependent pyruvate dehydrogenase, thiamin-dependent pyruvate dehydrogenase, thiamine diphosphate-dependent 2-oxo acid decarboxylase, VEG220, Vegetative protein 220
BRENDA pathways: acetyl CoA biosynthesis
KEGG pathways: Biosynthesis of secondary metabolites; Glycolysis / Gluconeogenesis; Microbial metabolism in diverse environments; Pyruvate metabolism
MetaCyc pathways: 1-butanol autotrophic biosynthesis (engineered); anaerobic energy metabolism (invertebrates, mitochondrial); photosynthetic 3-hydroxybutanoate biosynthesis (engineered); pyruvate decarboxylation to acetyl CoA I; pyruvate fermentation to acetate II; pyruvate fermentation to acetate V; superpathway of glycolysis, pyruvate dehydrogenase, TCA, and glyoxylate bypass

Ho, L.; Patel, M.S. Cloning and cDNA sequence of the beta-subunit component of human pyruvate dehydrogenase complex (1990), Gene, 86, 297-302.
Organisms: Homo sapiens
Source tissue: liver
Cloning: beta-subunit

Hawkins, C.F.; Borges, A.; Perham, R.N. Cloning and sequence analysis of the genes encoding the alpha and beta subunits of the E1 component of the pyruvate dehydrogenase multienzyme complex of Bacillus stearothermophilus (1990), Eur. J. Biochem., 191, 337-346.
Organisms: Geobacillus stearothermophilus
Subunits: tetramer (alpha2,beta2, 2 * 42000 + 2 * 36000, SDS-PAGE, calculated from gene sequence)
Molecular weight: 36000 Da (alpha2,beta2, 2 * 42000 + 2 * 36000, SDS-PAGE, calculated from gene sequence); 42000 Da (alpha2,beta2, 2 * 42000 + 2 * 36000, SDS-PAGE, calculated from gene sequence)
Cloning: alpha-subunit; beta-subunit
Purification: alpha and beta subunits purified from enzyme complex by gel filtration

Steensma, H.Y.; Holtoman, L.; Dekker, I.; van Sluis, C.A.; Wenzel, T.J Molecular cloning of the gene for the E1 alpha subunit of the pyruvate dehydrogenase complex from Saccharomyces cerevisiae (1990), Eur. J. Biochem., 191, 769-774.
Organisms: Saccharomyces cerevisiae
Inhibitors (-): not inhibited by ATP
Post-translational modification: not regulated by phosphorylation/dephosphorylation
Cloning: alpha-subunit

Ho, L.; Wexler, I.D.; Liu, T.C.; Thekkumara, T.J.; Patel, M.S. Characterization of cDNAs encoding human pyruvate dehydrogenase alpha subunit (1989), Proc. Natl. Acad. Sci. USA, 86, 5330-5334.
Organisms: Homo sapiens
Natural substrates and products: pyruvate + lipoamide => S-acetyldihydrolipoamide + CO2
Source tissue: liver

Dahl, H.H.M.; Hunt, S.M.; Hutchison, W.M.; Brown, G.K. The human pyruvate dehydrogenase complex. Isolation of cDNA clones for the E1 alpha subunit, sequence analysis, and characterization of the mRNA (1987), J. Biol. Chem., 262, 7398-7403.
Organisms: Homo sapiens
Post-translational modification: proteolytic modification (cleavage of 29 amino acid long leader peptide from alpha subunit suggested from deduced protein sequence)
Cloning: alpha-subunit

Kerbey, A.L.; Randle, P.J. Pyruvate dehydrogenase kinase activity of pig heart pyruvate dehydrogenase (E1 component of pyruvate dehydrogenase complex) (1985), Biochem. J., 231, 523-529.
Organisms: Sus scrofa
Inhibitors (-): MgATP2- (due to phosphorylation of the enzyme by pyruvate dehydrogenase kinase); phosphorylation
Localisation: mitochondrion
Source tissue: heart; kidney
Post-translational modification: side-chain modification (inactivated by phosphorylation)
Molecular weight: 136000 Da (gel filtration)
Renaturation: reconstitution of pyruvate dehydrogenase complex

Camp, P.J.; Randall, D.D. Purification and characterization of the pea chloroplast pyruvate dehydrogenase complex (1985), Plant Physiol., 77, 571-577.
Organisms: Pisum sativum
Protein: pea
Natural substrates and products: pyruvate + lipoamide -> S-acetyldihydrolipoamide + CO2 (in overall reaction of pyruvate dehydrogenase complex, pyruvate can be replaced by hydroxypyruvate)
Metals and ions: Ca2+ (can replace Mg2+); Mg2+; Mn2+ (can replace Mg2+)
Inhibitors (-): enzyme from chloroplast is not inhibited by ATP
KM: 1 mM for Mg2+
Localisation: chloroplast
Source tissue: shoot
Post-translational modification: enzyme from chloroplast is not regulated by phosphorylation/dephosphorylation; side-chain modification (inactivated by phosphorylation)
pH optimum: value for pyruvate dehydrogenase complex: 8.0
pH range: values for pyruvate dehydrogenase complex: pH 7.1-8.8
Stability: very sensitive to freezing and thawing
Storage: -20°C, 2 weeks, 10-20% loss of activity
Purification: pyruvate dehydrogenase complex composed of EC 1.2.4.1, EC 2.3.1.12, EC 1.8.1.4

Apfel, M.A.; Ikeda, B.H.; Speckhard, D.C.; Frey, P.A. Escherichia coli pyruvate dehydrogenase complex. Thiamin pyrophosphate-dependent inactivation by 3-bromopyruvate (1984), J. Biol. Chem., 259, 2905-2909.
Organisms: Escherichia coli
Inhibitors (-): 3-Bromopyruvate suicide substrate

Lowe, P.N.; Leeper, F.J.; Perham, R.N. Stereoisomers of tetrahydrothiamin pyrophosphate, potent inhibitors of the pyruvate dehydrogenase multienzyme complex from Escherichia coli (1983), Biochemistry, 22, 150-157.
Organisms: Escherichia coli
Inhibitors (-): NaBH4 (rapid inactivation in the presence of thiamine diphosphate, may reduce thiamine diphosphate to produce a reversible inhibitor); Tetrahydrothiamine diphosphate (cis-isomer, 0.0013 mM, 50% inhibition)

Harada, T.; Hirabayashi, T. Pyruvate dehydrogenase complex from Hansenula (1982), Methods Enzymol., 89, 420-423.
Organisms: Hansenula sp.
Natural substrates and products: pyruvate + lipoamide -> S-acetyldihydrolipoamide + CO2 (additional reactions of complex, e. g. reduction of K3Fe(CN)6)
Cofactors: thiamine diphosphate
Metals and ions: Mg2+
Purification: pyruvate dehydrogenase complex composed of EC 1.2.4.1, EC 2.3.1.12, EC 1.8.1.4

Randall, D.D. Pyruvate dehydrogenase complex from broccoli and cauliflower (1982), Methods Enzymol., 89, 408-414.
Organisms: Brassica oleracea
Protein: var. italica, cauliflower, broccoli
Substrates and products: pyruvate + lipoamide -> S-acetyldihydrolipoamide + CO2
Cofactors: thiamine diphosphate
Metals and ions: Mg2+
KM: 0.25 mM for pyruvate
Localisation: mitochondrion
pH optimum: value for pyruvate dehydrogenase complex: 7.5-8.2
Stability: very sensitive to freezing and thawing
Storage: -20°C, N2-atmosphere, addition of sulfhydryl compounds, several weeks
Purification: pyruvate dehydrogenase complex composed of EC 1.2.4.1, EC 2.3.1.12, EC 1.8.1.4

Pettit, F.H.; Reed, L.J. Pyruvate dehydrogenase complex from bovine kidney and heart (1982), Methods Enzymol., 89, 376-386.
Organisms: Bos taurus
Natural substrates and products: pyruvate + lipoamide -> S-acetyldihydrolipoamide + CO2 (specific for)
KM: 0.017 mM for pyruvate (similar values)
Localisation: mitochondrion
Source tissue: heart; kidney
Subunits: tetramer (alpha2,beta2, 2 * 41000 + 2 * 36000)
Molecular weight: MW of native complex isolated from kidney and heart: 7000000 Da and 8500000 Da respectively; 36000 Da (alpha2,beta2, 2 * 41000 + 2 * 36000); 41000 Da (alpha2,beta2, 2 * 41000 + 2 * 36000); 154000 Da
Stability: very sensitive to freezing and thawing; very sensitive to proteolysis, especially during purification
Storage: -50°C, 50 mM potassium phosphate buffer, pH 7.0, 1 mM MgCl2, 20 mM thiamine diphosphate, 0.1 mM EDTA, 0.4 mM DTT, 0.1 mM NAD+, several months
Purification: pyruvate dehydrogenase complex composed of EC 1.2.4.1, EC 2.3.1.12, EC 1.8.1.4

Saumweber, H.; Binder, R.; Bisswanger, H. Pyruvate dehydrogenase component of the pyruvate dehydrogenase complex from Escherichia coli K12. Purification and characterization (1981), Eur. J. Biochem., 114, 407-411.
Organisms: Escherichia coli
Inhibitors (-): Fluoropyruvate (competitive with respect to pyruvate, both free and complex bound enzyme behave in the same manner)
Ki: 0.018 mM for Fluoropyruvate
KM: sigmoidal dependence on the concentration of pyruvate, Hill-coefficient: 1.85
Specific activity: 1791 µmol/min/mg (activity after reassociation of the purified enzyme with EC 2.3.1.12 and EC 1.8.1.4)
Subunits: dimer (2 * 100000, SDS-PAGE)
Molecular weight: 100000 Da (2 * 100000, SDS-PAGE)
pH optimum: 6.5-7.5
Temperature optimum: value for pyruvate dehydrogenase complex: 45°C

Komuniecki, R.; Komuniecki, P.R.; Saz, H.J. Purification and properties of the Ascaris pyruvate dehydrogenase complex (1979), Biochim. Biophys. Acta, 571, 1-11.
Organisms: Ascaris lumbricoides
Protein: var. suum
Natural substrates and products: pyruvate + lipoamide -> S-acetyldihydrolipoamide + CO2 (additional reactions of complex, e. g. reduction of K3Fe(CN)6)
Cofactors: thiamine diphosphate
Localisation: mitochondrion
Source tissue: muscle
Post-translational modification: not regulated by phosphorylation/dephosphorylation
pH optimum: value for pyruvate dehydrogenase complex: 6.0

Hamada, M.; Hiraoka, T.; Koike, K.; Ogasahara, K.; Kanzaki, T.; Koike, M. Properties and subunit structure of pig heart pyruvate dehydrogenase (1976), J. Biochem., 79, 1273-1285.
Organisms: Sus scrofa
Natural substrates and products: pyruvate + lipoamide -> S-acetyldihydrolipoamide + CO2 (in overall reaction of pyruvate dehydrogenase complex, pyruvate can be replaced by 2-ketobutyrate); pyruvate + lipoamide -> S-acetyldihydrolipoamide + CO2 (low reactivity with 2-ketovalerate); pyruvate + lipoamide -> S-acetyldihydrolipoamide + CO2 (low reactivity with 2-ketoisovalerate); pyruvate + lipoamide -> S-acetyldihydrolipoamide + CO2 (low reactivity with 2-ketoisocaproate)
Substrates and products: acetaldehyde + benzaldehyde -> (R)-phenylacetylcarbinol; alpha-ketobutyrate + lipoamide -> S-propionyldihydrolipoamide + CO2
Cofactors: thiamine diphosphate
Metals and ions: Ca2+ (can replace Mg2+); Ca2+ (0.36 mM, 5fold activation); Mg2+ (0.36 mM, 5fold activation); Mn2+ (can replace Mg2+); Mn2+ (0.11 mM, 2fold activation)
Inhibitors (-): 2,2'-Dithiopyridine (1.1 mM, 30% inhibition); 5,5'-dithiobis(2-nitrobenzoate) (1.1 mM, 35% inhibition); AgNO3 (18 mol per mol enzyme, complete inhibition); Aluminium sulfate (1.1 mM, 35% inhibition); Ba2+ (0.11 mM, 10% inhibition); Cd2+ (0.032 mM, complete inhibition); citrate (noncompetitive inhibition); Cu2+ (0.36 mM, complete inhibition); EDTA (0.036 mM, 40% inhibition, 0.36 mM, complete inhibition, reversed by addition of excess Mg2+ and Ca2+); Mn2+ (0.72 mM); N-ethylmaleimide (1.1 mM, 50% inhibition); p-chloromercuribenzenesulfonate (8 mol per mol enzyme, complete inhibition); p-chloromercuribenzoate (8 mol per mol enzyme, complete inhibition)
Ki: 8.6 mM for citrate
KM: 0.065 mM for thiamine diphosphate (in the presence of Ca2+ and Mg2+); 0.14 mM for pyruvate (in the presence of Ca2+ and Mg2+)
Specific activity: 11 µmol/min/mg
Localisation: mitochondrion
Source tissue: heart
Molecular weight: 150000 Da (calculation from sedimentation and diffusion data, low speed sedimentation equilibrium centrifugation, meniscus depletion method)
pH optimum: 6.5-7.5 (with Ca2+ as divalent cation); 6.5-7 (with Mg2+ as divalent cation)
Temperature optimum: 40 °C
Thermal stability: 51 °C (1 min, complete inactivation)
Storage: -18°C, 50 mM potassium phosphate, pH 7.0, 0.5 mM EDTA, several months, no loss of activity
Purification: pyruvate dehydrogenase

Reed, L.J.; Willms, C.R. Purification and resolution of the pyruvate dehydrogenase complex (Escherichia coli) (1966), Methods Enzymol., 9, 247-265.
Organisms: Escherichia coli
Natural substrates and products: pyruvate + lipoamide -> S-acetyldihydrolipoamide + CO2 (in overall reaction of pyruvate dehydrogenase complex, pyruvate can be replaced by 2-ketobutyrate); pyruvate + lipoamide -> S-acetyldihydrolipoamide + CO2 (additional reactions of complex, e. g. reduction of K3Fe(CN)6)
Substrates and products: alpha-ketobutyrate + Fe(CN)63- + H2O -> hydroxyacetate + CO2 + Fe(CN)64-; pyruvate + Fe(CN)63- + H2O -> CO2 + Fe(CN)64-
Cofactors: thiamine diphosphate
Molecular weight: 182000-183000 Da (calculation from sedimentation and diffusion data)
Storage: -20°C, 50 mM phosphate buffer, pH 7.0, several months, no loss of activity

Korotchkina, L.G.; Tucker, M.M.; Thekkumkara, T.J.; Madhusudhan, K.T.; Pons, G.; Kim, H.; Patel, M.S. Overexpression and characterization of human tetrameric pyruvate dehydrogenase and its individual subunits (1995), Protein Expr. Purif., 6, 79-90.
Organisms: Bos taurus, Homo sapiens
Reaction and mechanism: pyruvate + [dihydrolipoyllysine-residue acetyltransferase] lipoyllysine = [dihydrolipoyllysine-residue acetyltransferase] S-acetyldihydrolipoyllysine + CO2 (two-step reaction: thiamine diphosphate dependent decarboxylation of pyruvate to 2-hydroxyethylidene-thiamine diphosphate and subsequent reductive acetylation of lipoic acid residues bound to the dihydrolipoamide acetyltransferase, EC 2.3.1.12) [Homo sapiens, Bos taurus]
Substrates and products: 2-hydroxyethylidene-thiamine diphosphate + 2,6-dichlorophenolindophenol -> S-acetyldihydrolipoamide + reduced 2,6-dichlorophenolindophenol [Homo sapiens]; pyruvate + CoA + oxidized 2,6-dichlorophenolindophenol -> acetyl-CoA + CO2 + reduced 2,6-dichlorophenolindophenol [Homo sapiens]
Inhibitors (-): phosphorylation [Bos taurus]; phosphorylation (phosphorylation inactivates recombinant alpha2,beta2 tetramer in about 10 min) [Homo sapiens]
Specific activity: 0.0162 µmol/min/mg (recombinant His-tagged-alpha2,beta2 tetramer, assay with 2-hydroxyethylidene-thiamine diphosphate and 2,6-dichlorphenolindophenol) [Homo sapiens]; 0.0269 µmol/min/mg (recombinant His-tagged-alpha2,beta2 tetramer, assay with pyruvate and 2,6-dichlorphenolindophenol) [Homo sapiens]; 0.063 µmol/min/mg (decarboxylation in the absence of K3Fe(CN)6 as artificial electron acceptor) [Bos taurus]; 0.13 µmol/min/mg (recombinant alpha2beta2 tetramer) [Homo sapiens]; 0.1416 µmol/min/mg (decarboxylation in the presence of K3Fe(CN)6 as artificial electron acceptor) [Bos taurus]; 0.145 µmol/min/mg (recombinant alpha2,His-tagged-beta2 tetramer, K3Fe(CN)6 as artificial electron acceptor) [Homo sapiens]; 0.18 µmol/min/mg (recombinant alpha2,beta2 tetramer with six histidine residues attached to the N-terminus) [Homo sapiens]; 0.187 µmol/min/mg (recombinant His-tagged-alpha2,beta2 tetramer, K3Fe(CN)6 as artificial electron acceptor) [Homo sapiens]; 0.367 µmol/min/mg (recombinant alpha2,His-tagged-beta2 tetramer, assay with pyruvate and 2,6-dichlorphenolindophenol) [Homo sapiens]; 10.9 µmol/min/mg (recombinant alpha2,His-tagged-beta2 tetramer, reduction of NAD+, overall reaction) [Homo sapiens]; 14.4 µmol/min/mg (recombinant His-tagged-alpha2,beta2 tetramer, reduction of NAD+, overall reaction) [Homo sapiens]; 15.8 µmol/min/mg (reduction of NAD+, overall reaction) [Bos taurus]
Post-translational modification: side-chain modification [Bos taurus]; side-chain modification (phosphorylation of recombinant alpha2,beta2 tetramer, 3.25 phosphoryl groups per mol tetramer are incorporated, 50% phosphorylation within 10 min, only the alpha subunit is phosphorylated) [Homo sapiens]
Molecular weight: 160000 Da (recombinant alpha2,beta2 tetramer) [Homo sapiens]
Cloning: His-tagged alpha and beta subunits and alpha2,beta2 tetramer, expression in Escherichia coli [Homo sapiens]
Purification: recombinant alpha and beta subunits and recombinant alpha2,beta2 tetramer [Homo sapiens]

Nemerya, N.S.; Zemskova, M.A.; Nyukhalkina, I.A.; Khailova, L.S. Chemical modification of the essential arginine residues of pyruvate dehydrogenase prevents its phosphorylation by kinase (1996), FEBS Lett., 394, 96-98.
Organisms: Pigeon
Post-translational modification: side-chain modification (addition of pyruvate decreases enzyme phosphyrylation and inactivation, more than 2 mol phosphate are incorporated per tetramer, modification of arginine residues by 2,3-butanedione decreases activity and prevents phosphorylation, suggesting that substrate binding sites and regulatory sites are close together)

Jeng, J.; Kallarakal, A.T.; Kim, S.F.; Popov, K.M.; Song, B.J. Pyruvate dehydrogenase E1alpha isoform in rat testis: cDNA cloning, characterization, and biochemical comparison of the recombinant testis and liver enzymes (1998), Comp. Biochem. Physiol. B, 120, 205-216.
Organisms: Homo sapiens, Rattus norvegicus
Substrates and products: acetaldehyde + benzaldehyde -> (R)-phenylacetylcarbinol [Homo sapiens, Rattus norvegicus]; pyruvate + CoA + NAD+ -> acetyl-CoA + CO2 + NADH [Rattus norvegicus]
KM: 0.0009 mM for thiamine diphosphate (recombinant enzyme) [Rattus norvegicus]; 0.0015 mM for thiamine diphosphate (recombinant enzyme) [Homo sapiens]; 0.0204 mM for pyruvate (recombinant enzyme) [Rattus norvegicus]; 0.026 mM for pyruvate (recombinant enzyme) [Homo sapiens]
Specific activity: 3.26 µmol/min/mg (recombinant enzyme from testis) [Rattus norvegicus]; 8.13 µmol/min/mg (recombinant enzyme from liver) [Homo sapiens]
Source tissue: testis [Rattus norvegicus]
Cloning: co-expression of alpha subunit with human liver beta subunit in Escherichia coli [Homo sapiens, Rattus norvegicus]; expression of alpha and beta subunits in Escherichia coli [Homo sapiens, Rattus norvegicus]

Hengeveld, A.F.; Schoustra, S.E.; Westphal, A.H.; De Kok, A. Pyruvate dehydrogenase from Azotobacter vinelandii: properties of the N-terminally truncated enzyme (1999), Eur. J. Biochem., 265, 1098-1107.
Organisms: Azotobacter vinelandii
Substrates and products: pyruvate + lipoyl domain <=> acetylated lipoyl domain + CO2
Inhibitors (-): pyruvate
Ki: 31 mM for pyruvate (recombinant wild-type pyruvate dehydrogenase); 37 mM for pyruvate (recombinant pyruvate dehydrogenase with N-terminal deletion)
KM: 0.024 mM for lipoyl domain (acyl group transfer reaction, recombinant pyruvate dehydrogenase with N-terminal deletion); 0.027 mM for lipoyl domain (acyl group transfer reaction, recombinant wild-type pyruvate dehydrogenase)
kcat: 0.9 s-1 for lipoyl domain (acyl group transfer reaction, recombinant wild-type pyruvate dehydrogenase); 1.1 s-1 for lipoyl domain (acyl group transfer reaction, recombinant pyruvate dehydrogenase with N-terminal deletion)
pH optimum: 7 (wild-type pyruvate dehydrogenase and N-terminal deletion mutant)
Cloning: expression of wild-type pyruvate dehydrogenase and N-terminal deletion mutant E1pDelta48 in Escherichia coli

Ciszak, E.; Korotchkina, L.G.; Hong, Y.S.; Joachimiak, A.; Patel, M.S. Crystallization and initial x-ray diffraction analysis of human pyruvate dehydrogenase (2001), Acta Crystallogr. Sect. D, 57, 465-468.
Organisms: Homo sapiens
Crystal structure: recombinant enzyme, orthorhombic crystals in polyethylene glycol 3350 by vapor-diffusion method, space group P222

Nemeria, N.; Yan, Y.; Zhang, Z.; Brown, A.M.; Arjunan, P.; Furey, W.; Guest, J.R.; Jordan, F. Inhibition of the Escherichia coli pyruvate dehydrogenase complex E1 subunit and its tyrosine 177 variants by thiamin 2-thiazolone and thiamin 2-thiothiazolone diphosphates. Evidence for reversible tight-binding inhibition (2001), J. Biol. Chem., 276, 45969-45978.
Organisms: Escherichia coli, Homo sapiens
Substrates and products: acetaldehyde + benzaldehyde -> (R)-phenylacetylcarbinol [Escherichia coli]
Inhibitors (-): thiamine 2-thiothiazolone diphosphate [Escherichia coli, Homo sapiens]
Ki: 0.000003 mM for thiamine 2-thiazolone diphosphate [Escherichia coli]; 0.000064 mM for thiamine 2-thiothiazolone diphosphate [Escherichia coli]; 0.0000737 mM for thiamine 2-thiothiazolone diphosphate [Homo sapiens]
KM: 0.00158 mM for thiamine diphosphate (wild-type enzyme) [Escherichia coli]; 0.00665 mM for thiamine diphosphate (Y177A mutant enzyme) [Escherichia coli]; 0.28 mM for pyruvate (Y177A mutant enzyme) [Escherichia coli]; 0.515 mM for pyruvate (wild-type enzyme) [Escherichia coli]; 0.531 mM for pyruvate (Y177F mutant enzyme) [Escherichia coli]
Specific activity: 0.0048 µmol/min/mg (Y177A mutant enzyme, 2,6-dichlorophenolindophenol assay, substrate 2alpha-hydroxyethyl-thiamin diphosphate) [Escherichia coli]; 0.00671 µmol/min/mg (Y177F mutant enzyme, 2,6-dichlorophenolindophenol assay, substrate 2alpha-hydroxyethyl-thiamin diphosphate) [Escherichia coli]; 0.0098 µmol/min/mg (wild-type enzyme, 2,6-dichlorophenolindophenol assay, substrate 2alpha-hydroxyethyl-thiamin diphosphate) [Escherichia coli]; 0.087 µmol/min/mg (Y177A mutant enzyme, 2,6-dichlorophenolindophenol assay, substrate pyruvate) [Escherichia coli]; 0.216 µmol/min/mg (Y177F mutant enzyme, 2,6-dichlorophenolindophenol assay, substrate pyruvate) [Escherichia coli]; 0.445 µmol/min/mg (wild-type enzyme, 2,6-dichlorophenolindophenol assay, substrate pyruvate) [Escherichia coli]
Variants: Y177A (11% of wild-type activity in enzyme complex) [Escherichia coli]; Y177F (7% of wild-type activity in enzyme complex) [Escherichia coli]

Moreau, R.; Heath, S.H.D.; Doneanu, C.E.; Harris, R.A.; Hagen, T.M. Age-related compensatory activation of pyruvate dehydrogenase complex in rat heart (2004), Biochem. Biophys. Res. Commun., 325, 48-58.
Organisms: Rattus norvegicus
Natural substrates and products: determination of free short-chain CoA esters in rat heart; pyruvate + CoA + NAD+ -> acetyl-CoA + CO2 + NADH (enzyme is the E1alpha component of the pyruvate dehydrogenase multienzyme complex, regulation via reversible phosphorylation, age-related in crease in enzyme E1alpha activity due to age-related decline in pyruvate dehydrogenase kinase PDK-4, overview)
Substrates and products: pyruvate + CoA + NAD+ -> acetyl-CoA + CO2 + NADH
Cofactors: NAD+; thiamine diphosphate
Metals and ions: Ca2+; Mg2+
KM: with aging of rats the Vmax of the enzyme complex increases by 60%, while the Km decreases by 1.6fold in the same time, enzyme expression level remaines constant, more efficient catabolization of pyruvate due to adaptive phosphorylation of the enzyme within the multienzyme complex, age-related decline in pyruvate dehydrogenase kinase PDK-4
Localisation: mitochondrion
Source tissue: heart (from 4-, and 24- to 28-months-old male F344 rats); skeletal muscle
Post-translational modification: phosphoprotein (the enzyme, as pyruvate dehydrogenase multienzyme complex component E1alpha, becomes reversibly phosphorylated at 3 serine residues by specific pyruvate dehydrogenase kinases PDK1-4, and dephosphorylated by a specific pyruvate dehydrogenase phosphatase PDP-1 and to a lesser extant PDP-2, regulatory function, pyruvate oxidation is inhibited in phosphorylated state of E1alpha)
Subunits: x * 40315, pyruvate dehydrogenase multienzyme complex component E1alpha, sequence calculation
Molecular weight: 40315 Da (x * 40315, pyruvate dehydrogenase multienzyme complex component E1alpha, sequence calculation)
pH optimum: 7.6 (assay at)
Temperature optimum: 30 °C (assay at)
Names used: E1alpha (component of the pyruvate dehydrogenase multienzyme complex); PDC; pyruvate dehydrogenase complex

Arjunan, P.; Nemeria, N.; Brunskill, A.; Chandrasekhar, K.; Sax, M.; Yan, Y.; Jordan, F.; Guest, J.R.; Furey, W. Structure of the pyruvate dehydrogenase multienzyme complex E1 component from Escherichia coli at 1.85 A resolution (2002), Biochemistry, 41, 5213-5221.
Organisms: Escherichia coli
Protein: aceE (P0AFG8) (pyruvate dehydrogenase multienzyme complex component E1)
Reaction and mechanism: pyruvate + [dihydrolipoyllysine-residue acetyltransferase] lipoyllysine = [dihydrolipoyllysine-residue acetyltransferase] S-acetyldihydrolipoyllysine + CO2 (active site interactions, reaction mechanism)
Natural substrates and products: pyruvate + CoA + NAD+ -> acetyl-CoA + CO2 + NADH (reaction of the citric acid or Krebs cycle)
Substrates and products: reactions performed by the whole enzyme complex, overview; pyruvate + CoA + NAD+ -> acetyl-CoA + CO2 + NADH
Cofactors: NAD+; thiamine diphosphate (dependent on, 2 bound in the V-conformation in clefts between the 2 subunits, completely buried in the structure, binding structure)
Metals and ions: Mg2+
Subunits: dimer (pyruvate dehydrogenase multienzyme complex component E1, 3 domains with alpha/beta fold, active sites are located at the interface between subunits, crystal structure)
Molecular weight: 99470 Da (pyruvate dehydrogenase multienzyme complex component E1)
Crystal structure: purified recombinant pyruvate dehydrogenase multienzyme complex component E1, sitting drop vapor diffusion method, mixing of equal amounts of protein and precipitant solution of 0.006-0.01 ml, the latter containing 15-20% PEG2000 monomethyl ether, 10% propanol, 0.2% NaN3, and 60 mM HEPES, pH 7.1, 22°C, 2-5 weeks, native and selenomethionine crystals, X-ray diffraction structure determination and analysis at 1.85 A resolution
Names used: PDHC; pyruvate dehydrogenase multienzyme complex

Park, Y.H.; Wei, W.; Zhou, L.; Nemeria, N.; Jordan, F. Amino-terminal residues 1-45 of the Escherichia coli pyruvate dehydrogenase complex E1 subunit interact with the E2 subunit and are required for activity of the complex but not for reductive acetylation of the E2 subunit (2004), Biochemistry, 43, 14037-14046.
Organisms: Escherichia coli
Natural substrates and products: overall reaction of the multienzyme complex, overview; pyruvate + CoA + NAD+ -> acetyl-CoA + CO2 + NADH; pyruvate + [dihydrolipoyllysine-residue acetyltransferase]-lipoyllysine -> [dihydrolipoyllysine-residue acetyltransferase] S-acetyldihydrolipoyllysine + CO2
Substrates and products: N-terminal residues 1-45 of the pyruvate dehydrogenase complex E1 subunit interact with the E2 subunit and are required for activity of the complex but not for reductive acetylation of the E2 subunit; pyruvate + CoA + oxidized 2,6-dichlorophenolindophenol -> acetyl-CoA + CO2 + reduced 2,6-dichlorophenolindophenol (artificial electron acceptor)
Cofactors: NAD+; thiamine diphosphate
Metals and ions: Mg2+
Specific activity: 0.385 µmol/min/mg (purified recombinant wild-type E1, with 2,6-dichlorophenolindophenol as electron acceptor); 28.35 µmol/min/mg (purified recombinant wild-type E1, with NAD+ as electron acceptor)
Variants: D15A (site-directed mutagenesis, 0.19% remaining activity with NAD+ and 16% reduced E1 activity with 2,6-dichlorophenolindophenol as electron acceptor compared to the wild-type E1); D7A (site-directed mutagenesis, 0.14% remaining activity with NAD+ and 63% reduced E1 activity with 2,6-dichlorophenolindophenol as electron acceptor compared to the wild-type E1); D9A (site-directed mutagenesis, inactive with NAD+, 80% reduced E1 activity with 2,6-dichlorophenolindophenol as electron acceptor compared to the wild-type E1); E12D (site-directed mutagenesis, 2.3% remaining activity with NAD+ and 90% reduced E1 activity with 2,6-dichlorophenolindophenol as electron acceptor compared to the wild-type E1); E12Q (site-directed mutagenesis, 3.3% remaining activity with NAD+ and 59% reduced E1 activity with 2,6-dichlorophenolindophenol as electron acceptor compared to the wild-type E1); I11A (site-directed mutagenesis, 94% remaining activity with NAD+ and E1 activity with 2,6-dichlorophenolindophenol as electron acceptor is like the wild-type E1 activity); construction of several N-terminal E1 deletion mutants by tryptic or chymotryptic digest all showing reduced enzyme activity; P10A (site-directed mutagenesis, unaltered activity with NAD+ and 50% reduced E1 activity with 2,6-dichlorophenolindophenol as electron acceptor compared to the wild-type E1); R14A (site-directed mutagenesis, 0.25% remaining activity with NAD+ as electron acceptor, E1 activity with 2,6-dichlorophenolindophenol is like the wild-type E1 activity); T13A (site-directed mutagenesis, 13% remaining activity with NAD+ and 26% reduced E1 activity with 2,6-dichlorophenolindophenol as electron acceptor compared to the wild-type E1)
Subunits: x * 99474, E1, laser light scattering
Molecular weight: 99474 Da (x * 99474, E1, laser light scattering); 169000 Da (whole pyruvate dehydrogenase enzyme complex, gel filtration)
Names used: E1 is a component of the pyruvate dehydrogenase multienzyme complex PDHc; PDHc-E1

Arjunan, P.; Chandrasekhar, K.; Sax, M.; Brunskill, A.; Nemeria, N.; Jordan, F.; Furey, W. Structural determinants of enzyme binding affinity: the E1 component of pyruvate dehydrogenase from Escherichia coli in complex with the inhibitor thiamin thiazolone diphosphate (2004), Biochemistry, 43, 2405-2411.
Organisms: Escherichia coli
Protein: aceE (P0AFG8) (enzyme E1 is a component of the pyruvate dehydrogenase multienzyme complex PDHc)
Reaction and mechanism: pyruvate + [dihydrolipoyllysine-residue acetyltransferase] lipoyllysine = [dihydrolipoyllysine-residue acetyltransferase] S-acetyldihydrolipoyllysine + CO2 (reaction mechanism, role of water molecules)
Natural substrates and products: pyruvate + CoA + NAD+ -> acetyl-CoA + CO2 + NADH (enzyme E1 is a component of the pyruvate dehydrogenase multienzyme complex PDHc, and catalyzes the first step of the multistep process)
Substrates and products: pyruvate + CoA + NAD+ -> acetyl-CoA + CO2 + NADH
Cofactors: NAD+; thiamine diphosphate (dependent on, binding structure and determinants, V conformation, K392 is important)
Metals and ions: Mg2+
Inhibitors (-): thiamine thiazolone diphosphate (inhibits potently the E1 component of the pyruvate dehydrogenase multienzyme complex PDHc, competitive to cofactor thiamine diphosphate, binding structure and determinants, binding induced reorganisation of the active site conformation, mechanism, K392 is important, overview)
Ki: 0.003 mM for thiamine thiazolone diphosphate
Crystal structure: purified enzyme E1 in complex with inhibitor thiamine thiazolone diphosphate and Mg2+, sitting drop vapour diffusion method, reservoir solution: 15-20% PEG 2000 monomethyl ether, 5-10% 2-propanol, 0.2% NaN3, 100 mM HEPES, pH 7.00, 22°C, 4 weeks, X-ray diffraction structure determination and analysis at 2.09 A resolution, comparison with structure determined with bound cofactor thiamine diphosphate
Names used: PDHc E1

Fries, M.; Chauhan, H.J.; Domingo, G.J.; Jung, H.I.; Perham, R.N. Site-directed mutagenesis of a loop at the active site of E1 (alpha2beta2) of the pyruvate dehydrogenase complex. A possible common sequence motif (2003), Eur. J. Biochem., 270, 861-870.
Organisms: Geobacillus stearothermophilus
Reaction and mechanism: pyruvate + [dihydrolipoyllysine-residue acetyltransferase] lipoyllysine = [dihydrolipoyllysine-residue acetyltransferase] S-acetyldihydrolipoyllysine + CO2 (catalytic site is formed by the conserved residues Tyr281 and Arg282)
Natural substrates and products: pyruvate + CoA + NAD+ => acetyl-CoA + CO2 + NADH (first step of the overall reaction of the pyruvate dehydrogenase complex)
Substrates and products: acetaldehyde + benzaldehyde -> (R)-phenylacetylcarbinol; pyruvate + CoA + NAD+ => acetyl-CoA + CO2 + NADH; pyruvate + CoA + oxidized 2,6-dichlorophenolindophenol => acetyl-CoA + CO2 + reduced 2,6-dichlorophenolindophenol (artifical electron acceptor)
Cofactors: NAD+; thiamine diphosphate (dependent on, binding site)
Metals and ions: Mg2+
KM: kinetics; 0.00056 mM for thiamine diphosphate (mutant R267A, pH 7.0, 25°C); 0.0011 mM for pyruvate (wild-type enzyme, pH 7.0, 25°C); 0.0012 mM for pyruvate (mutant F266A, pH 7.0, 25°C); 0.0021 mM for pyruvate (mutant S283C, pH 7.0, 25°C); 0.0027 mM for thiamine diphosphate (mutant Y281S/R282S, pH 7.0, 25°C); 0.0029 mM for thiamine diphosphate (mutant Y281A/R282A/S283A, pH 7.0, 25°C); 0.003 mM for thiamine diphosphate (mutant Y281A/R282A, pH 7.0, 25°C); 0.0052 mM for thiamine diphosphate (mutant R282A, pH 7.0, 25°C); 0.0055 mM for thiamine diphosphate (mutant Y281A, pH 7.0, 25°C); 0.0088 mM for pyruvate (mutant R282A, pH 7.0, 25°C); 0.011 mM for pyruvate (mutant D276A, pH 7.0, 25°C); 0.013 mM for thiamine diphosphate (mutant S283C, pH 7.0, 25°C); 0.021 mM for thiamine diphosphate (mutants F266A and D276A, pH 7.0, 25°C); 0.023 mM for thiamine diphosphate (wild-type enzyme, pH 7.0, 25°C); 0.049 mM for pyruvate (mutant Y281A/R282A/S283A, pH 7.0, 25°C); 0.056 mM for pyruvate (mutant Y281A/R282A, pH 7.0, 25°C); 0.063 mM for pyruvate (mutant Y281A, pH 7.0, 25°C); 0.066 mM for pyruvate (mutant Y281S/R282S, pH 7.0, 25°C); 0.291 mM for pyruvate (mutant R267A, pH 7.0, 25°C)
kcat: 0.3 s-1 for pyruvate (mutant F266A, pH 7.0, 25°C); 0.35 s-1 for thiamine diphosphate (mutant F266A, pH 7.0, 25°C); 0.38 s-1 for pyruvate (mutant S283C, pH 7.0, 25°C); 0.45 s-1 for thiamine diphosphate (mutant S283C, pH 7.0, 25°C); 0.46 s-1 for thiamine diphosphate (wild-type enzyme, pH 7.0, 25°C); 0.48 s-1 for pyruvate (wild-type enzyme, pH 7.0, 25°C); 0.55 s-1 for pyruvate (mutant R282A, pH 7.0, 25°C); 0.62 s-1 for thiamine diphosphate (mutant R282A, pH 7.0, 25°C); 0.71 s-1 for pyruvate (mutant D276A, pH 7.0, 25°C); 0.82 s-1 for pyruvate (mutant Y281A, pH 7.0, 25°C); 0.91 s-1 for thiamine diphosphate (mutant D276A, pH 7.0, 25°C); 0.96 s-1 for pyruvate (mutant Y281A/R282A, pH 7.0, 25°C); 0.97 s-1 for thiamine diphosphate (mutant Y281A, pH 7.0, 25°C); 0.98 s-1 for thiamine diphosphate (mutant Y281A/R282A, pH 7.0, 25°C); 1.21 s-1 for pyruvate (mutant Y281S/R282S, pH 7.0, 25°C); 1.23 s-1 for pyruvate (mutant Y281A/R282A/S283A, pH 7.0, 25°C); 1.25 s-1 for thiamine diphosphate (mutant R267A, pH 7.0, 25°C); 1.3 s-1 for thiamine diphosphate (mutant Y281S/R282S, pH 7.0, 25°C); 1.39 s-1 for thiamine diphosphate (mutant Y281A/R282A/S283A, pH 7.0, 25°C); 1.62 s-1 for pyruvate (mutant R267A, pH 7.0, 25°C)
Variants: D276A (site-directed mutagenesis, reduced activity with pyruvate compared to the wild-type enzyme); F266A (site-directed mutagenesis, reduced activity with pyruvate compared to the wild-type enzyme); R267A (site-directed mutagenesis, highly reduced activity with pyruvate compared to the wild-type enzyme); R282A (site-directed mutagenesis, reduced activity with pyruvate compared to the wild-type enzyme); S283C (site-directed mutagenesis, reduced activity with pyruvate compared to the wild-type enzyme); Y281A (site-directed mutagenesis, reduced activity with pyruvate compared to the wild-type enzyme); Y281A/R282A (site-directed mutagenesis, highly reduced activity with pyruvate compared to the wild-type enzyme); Y281A/R282A/S283A (site-directed mutagenesis, highly reduced activity with pyruvate compared to the wild-type enzyme); Y281S/R282S (site-directed mutagenesis, highly reduced activity with pyruvate compared to the wild-type enzyme)
Subunits: tetramer (alpha2beta2 structure)
pH optimum: 7 (assay at)
Temperature optimum: 65 °C (mutant 276A); 70 °C (wild-type enzyme)
Temperature range: temperature dependence of wild-type and mutant enzymes
Cloning: expression of wild-type E1alpha and E1beta subunits of the pyruvate decarboxylate component and mutants in Escherichia coli strain BL21(DE3)
Purification: recombinant wild-type E1alpha and E1beta subunits of the pyruvate decarboxylate component and mutants from Escherichia coli strain BL21(DE3)
Names used: enzyme is a component of the pyruvate dehydrogenase multienzyme complex PDH; pyruvate decarboxylase